SDP1, triacylglycerol lipase SDP1 (Arabidopsis thaliana)

Lipid-related gene in the LIPID MAPS Proteome Database (LMP011407). Gene ID 830283. UniProt Q9LZA6.

Synonyms: F8F6.250; F8F6_250; SDP1; SUGAR-DEPENDENT1
EC Number: 3.1.1.3
Biophysicochemical Properties: pH dependence: Broad optimum pH around 8.0.;
Catalytic Activity: Triacylglycerol + H(2)O = diacylglycerol + a carboxylate. {ECO:0000269 PubMed:16473965}.
Disruption Phenotype: Not impaired in germination, but much slower rate of postgerminative growth. {ECO:0000269 PubMed:16473965}.
Enzyme Regulation: Inhibited by diethyl-p-nitrophenyl phosphate, diisopropyl fluorophosphate and [E]-6-[bromoethylene]-3-[1- naphthalenyl]-2H-tetrahydropyran-2-one. {ECO:0000269 PubMed:16473965}.
Function: Involved it the release of fatty acids from the oil body in germinating seedlings. Could hydrolyze triacylglycerols and diacylglycerols but not monoacylglycerols, phospholipids, galactolipids or cholesterol esters. {ECO:0000269 PubMed:16473965, ECO:0000269 PubMed:19136267}.
Similarity: Contains 1 patatin domain. {ECO:0000305}.
Subcellular Location: Lipid droplet {ECO:0000269 PubMed:16473965}. Membrane {ECO:0000305}; Multi-pass membrane protein {ECO:0000305}. Note=Associates with the oil body membrane.
KEGG pathways: alpha-Linolenic acid metabolism; Arachidonic acid metabolism; Ether lipid metabolism; Linoleic acid metabolism
GO function: triglyceride lipase activity (IDA)
GO process: glycerol metabolic process (IEA); triglyceride catabolic process (IMP)
GO component: integral component of membrane (IEA); monolayer-surrounded lipid storage body (IDA)
Domains: Acyl transferase/acyl hydrolase/lysophospholipase; Patatin/Phospholipase A2-related; Triacylglycerol lipase